Regulon: NsrR regulon
Organism: Paracoccus denitrificans PD1222
Source: RegPrecise 3
Regulator type: Transcription factor
Regulation mode: repressor
Size: 5 genes in 4 operons
Method: comparative genomics reconstruction; positions are relative to the first gene's start codon
Biological process: Nitrosative stress response
Effector: Nitric oxide
Regulator family: Rrf2
Regulator locus tag: Pden_3024, Pden_1690
Regulog: NsrR - Rhodobacterales

Regulated operons:
Operon nsrR
  Sites: TCGGTACTTGCAATACCGA at -66 (score 5.4); TCGGTATTGTCAATACCAA at -31 (score 6.1)
  nsrR (Pden_3024): Nitrite-sensitive transcriptional repressor NsrR
Operon dnrN
  Sites: TTGGTATTGACAATACCGA at -131 (score 6.1); TCGGTATTGCAAGTACCGA at -96 (score 5.4)
  dnrN (Pden_3025): Nitric oxide-dependent regulator DnrN or NorA
Operon hmp-Pden_1688
  Site: GATGTATCCAGAATACATG at -71 (score 4.7)
  hmp (Pden_1689): Flavohemoprotein (Hemoglobin-like protein) (Flavohemoglobin) (Nitric oxide dioxygenase) (EC 1.14.12.17)
  Pden_1688: hypothetical protein
Operon nsrR2
  Site: CATGTATTCTGGATACATC at -73 (score 4.7)
  nsrR2 (Pden_1690): Nitrite-sensitive transcriptional repressor NsrR
